Amotl2 (MGI:MGI:1929286)
GO-CAM causal activity model. Organism: Mus musculus.

Annotated activities:
- Amotl2 has identical protein binding [PMID 16019084]
- Amotl2 acts causally upstream of or within hippo signaling [GO_REF:0000008]
- Amotl2 has protein binding; input Pals1 [PMID 18824598]
- Amotl2 has protein binding; input Patj; occurs in glandular secretory epithelial cell [PMID 17397395]
- Amotl2 has protein binding; input Mpdz; occurs in glandular secretory epithelial cell [PMID 17397395]
- Amotl2 has protein binding; input Plekhg5 [PMID 18824598]
- Amotl2 has protein binding; input Mpdz [PMID 18824598]
- Amotl2 has protein binding; input Magi1 [PMID 16019084]
- Amotl2 has protein binding; input Lin7a [PMID 18824598]
Other statements:
- Amotl2 (located in apical plasma membrane) [PMID 17397395]
- Amotl2 (located in bicellular tight junction (part of epithelial cell; part of pancreas)) [PMID 17397395]
- Amotl2 (located in bicellular tight junction (part of liver; part of epithelial cell)) [PMID 17397395]
- Amotl2 (located in bicellular tight junction) [PMID 16019084]
- Amotl2 (located in cytoplasmic vesicle) [PMID 17397395]